Organism: Bacillus subtilis 168
Source: SubtiWiki

Genes in order:
1. mraZ (BSU_15130): transcription repressor of the mraZ-rsmH-[a gene]-[a gene] operon
2. mraW
3. ftsL (BSU_15150): cell division protein, member of the divisome
4. pbpB (BSU_15160): penicillin-binding protein 2B, member of the divisome

Operon: mraZ to pbpB operon
